MNXR106119: Resistance-Nodulation-Cell Division (RND)

Reaction: hydrogencarbonate (MNXM1094693) [side 1] + 2,4-dinitrophenyl-S-glutathione (MNXM1101886) [side 1] + leukotriene C4 (MNXM1371560) [side 2] = hydrogencarbonate (MNXM1094693) [side 2] + 2,4-dinitrophenyl-S-glutathione (MNXM1101886) [side 2] + leukotriene C4 (MNXM1371560) [side 1]
Mass and charge balanced. Transport between compartments.
Compounds:
- hydrogencarbonate (MNXM1094693; chebi:17544), CHO3, charge -1, SMILES [H]OC(=O)[O-]
- 2,4-dinitrophenyl-S-glutathione (MNXM1101886; chebi:133977), C16H18N5O10S, charge -1, SMILES [NH3+][C@@H](CCC(=O)N[C@@H](CSC1=C([N+](=O)[O-])C=C([N+](=O)[O-])C=C1)C(=O)NCC(=O)[O-])C(=O)[O-]
- leukotriene C4 (MNXM1371560; chebi:57973), C30H45N3O9S, charge -2, SMILES CCCCC/C=C\C/C=C\C=C\C=C\[C@@H](SC[C@H](NC(=O)CC[C@H]([NH3+])C(=O)[O-])C(=O)NCC(=O)[O-])[C@@H](O)CCCC(=O)[O-]
EC numbers: 2.A.60.1.5

The same reaction in each source database:
- BiGG r2222 (Resistance-Nodulation-Cell Division (RND)): Bicarbonate [extracellular] + Leukotriene C4 ER [cytosol] + S-glutathionyl-2-4-dinitrobenzene [extracellular] = Bicarbonate [cytosol] + Leukotriene C4 ER [extracellular] + S-glutathionyl-2-4-dinitrobenzene [cytosol]
- VMH r2222: Bicarbonate [cytosol] + leukotriene C4(2-) [extracellular] + 1-(S-Glutathionyl)-2,4-Dinitrobenzene [cytosol] => Bicarbonate [extracellular] + leukotriene C4(2-) [cytosol] + 1-(S-Glutathionyl)-2,4-Dinitrobenzene [extracellular]
